Protein lipoylation via endogenous pathway in Fusarium vanettenii (strain ATCC MYA-4622 / CBS 123669 / FGSC 9596 / NRRL 45880 / 77-13-4) (Fusarium solani subsp. pisi)

Class: Protein modification

Sub-pathway: protein N(6)-(lipoyl)lysine from octanoyl-[acyl-carrier-protein]
Step 2 of 2: Lipoyl synthase, mitochondrial, gene NECHADRAFT_66689, UniProt C7Z527, EC 2.8.1.8
  [[Fe-S] cluster scaffold protein carrying a second [4Fe-4S](2+) cluster] + N(6)-octanoyl-L-lysyl-[protein] + 2 oxidized [2Fe-2S]-[ferredoxin] + 2 S-adenosyl-L-methionine + 4 H(+) = [[Fe-S] cluster scaffold protein] + N(6)-[(R)-dihydrolipoyl]-L-lysyl-[protein] + 4 Fe(3+) + 2 hydrogen sulfide + 2 5'-deoxyadenosine + 2 L-methionine + 2 reduced [2Fe-2S]-[ferredoxin] [RHEA:16585]
  Cofactors: [4Fe-4S] cluster
  Location: Mitochondrion
  Evidence for the pathway: by sequence model
